# CAP1 regulon

Organism: Candida albicans SC5314
Source: YEASTRACT+
Targets: 320 genes: 139 with DNA binding evidence, 231 with expression evidence, 50 with both
Sign: positive means that the factor raises the gene's expression

ChIP (direct evidence; PMID 25028425). Strain SC5314. Condition: H2O2. Genes bound (3):
CAT1, GLR1, TSA1

Chip-on-chip (direct evidence; PMID 19395663). Strain SC5314. Condition: Control. Genes bound (138):
ADAEC, ADH1, ALP1, ALS6, ARR3, ASG1, ASG7, BCY1, BFA1, C1_00270W_A, C1_09240C_A, C1_10280C_A, C1_10360C_A, C1_10810W_A, C1_10840C_A, C1_10850W_A, C1_11080W_A, YSF3, C1_11690W_A, C1_11850W_A, C1_12070C_A, C2_05060C_A, ZTA1, C2_07280W_A, EIS1,
C3_01180C_A, C3_01540W_A, C3_03460C_A, C3_03570C_A, C3_05380W_A, C3_05440C_A, C3_06860C_A, C4_05900C_A, C4_07020C_A, C4_07040W_A, DNF2, C6_00760W_A, C6_01870C_A, C6_02480W_A, C6_02680W_A, C7_00350C_A, C7_00770W_A, C7_01150W_A, C7_01430C_A, C7_01700W_A, C7_03350C_A, CAP1, CAS4, CAT1, CCC1,
CCP1, CCS1, CDC19, CDR4, CHK1, CIP1, CPY1, CRP1, CR_06040W_A, CR_08270W_A, CR_10260W_A, CSE4, CUP9, CYC1, CYS3, DRE2, EAF6, EBP1, EFG1, ENO1, ERO1, FCR1, FDH3, FLU1, GCA1,
GCS1, GCY1, GIT3, GLR1, GLX3, GRE2, GRP2, GST1, GST2, GST3, HGT7, HXK2, IFD6, IFR1, IFR2, ISA1, KAR2, MDJ2, MDM34, MDR1, MET16, MET3, MRF1, MSN4, OPT8,
OYE2, OYE22, OYE23, OYE32, PDC11, PDR16, PFK26, PGI1, PGK1, PHO113, PST3, RHR2, RIB1, RIB3, RNR22, RPL10, RTA2, SDS22, SFU1, SGS1, SHA3, SOD1, SOD6, SSA2, STF2,
SWE1, TDH3, TPO4, TRX1, TYE7, VPS20, WSC2, YCF1, YIM1, YST1, ZCF29, ZRT2, ZSF1

Luciferase - wt vs TF mutant (indirect evidence; PMID 10844651). Strain SC5314. Condition: Diamide stress. Genes positively regulated (1):
GLR1

Luciferase - wt vs TF mutant (indirect evidence; PMID 10844651). Strain SC5314. Condition: H2O2. Genes positively regulated (1):
GLR1

Northern blot - wt vs TF mutant (indirect evidence; PMID 16102003). Strain SC5314. Condition: YPD + H2O2. Genes positively regulated (1):
TSA1

Northern blot - wt vs TF mutant (indirect evidence; PMID 16339733). Strain SC5314. Condition: YPD + H2O2 at 37oC. Genes positively regulated (1):
CIP1

lacZ - wt vs TF mutant (indirect evidence; PMID 17159223). Strain SC5314. Condition: H2O2. Genes positively regulated (1):
MDR1

Northern blot - wt vs TF mutant (indirect evidence; PMID 17951520). Strain SC5314. Condition: PBS + 50 ?M ONOO- at 37oC. Genes negatively regulated (4):
C5_02110W_A, CCP1, MCR1, SOD2

Microarray analysis - wt vs TF mutant (indirect evidence; PMID 19395663). Strain SC5314. Condition: YPD + 25 ?g/ml benomyl at 30oC. Genes negatively regulated (15):
AQY1, ARO10, C1_05540C_A, C2_01630W_A, C2_07630C_A, C3_01540W_A, C4_01760W_A, C6_02330W_A, DAK2, GCV1, LAB5, MNN22, NAT4, PMI1, SMD3

Microarray analysis - wt vs TF mutant (indirect evidence; PMID 19395663). Strain SC5314. Condition: YPD 30.C. Genes negatively regulated (7):
C2_07000W_A, CHA1, CRK1, CR_10130W_A, MEC3, MNN12, VMA10

Northern blot - wt vs TF mutant (indirect evidence; PMID 20337724). Strain SC5314. Condition: YPD + 0.6 M KCl at 30oC. Genes negatively regulated (1):
ECM4

Northern blot - wt vs TF mutant (indirect evidence; PMID 20337724). Strain SC5314. Condition: SC medium + 30 mM KOH at 30oC. Genes positively regulated (1):
ECM4

GFP - wt vs TF mutant (indirect evidence; PMID 21343453). Strain SC5314. Condition: H2O2. Genes positively regulated (1):
MDR1

RT-PCR - wt vs TF mutant (indirect evidence; PMID 23517286). Strain SC5314. Condition: 2 microg/mL AMB for 3h. Genes positively regulated (1):
GLR1

Northern blot - wt vs TF mutant (indirect evidence; PMID 9922230). Strain SC5314. Condition: YPD. Genes negatively regulated (1):
MDR1

Microarray analysis - wt vs TF mutant (indirect evidence; PMID 16545688). Strain SC5314. Condition: YPD + 0.5 mM H2O2. Genes positively regulated (46):
AHA1, C2_04080W_A, ZTA1, C3_00940W_A, C4_06710W_A, C6_01870C_A, C6_02210W_A, C6_02480W_A, C7_00350C_A, C7_00910C_A, C7_02450W_A, CAP1, CIP1, CR_03710C_A, CYS3, DBP8, DOA4, EBP1, EBP7, GLO1, GLR1, GLX3, GRP2, GTT1, GZF3,
HGT13, IFA4, IFR1, IFR2, MAK5, MAS1, MDR1, MRF1, NAR1, OYE23, OYE32, PST2, RPN3, RPT2, SEO1, SOD2, TAL1, TRR1, UBP6, YCF1, ZWF1

Microarray analysis - wt vs TF mutant (indirect evidence; PMID 17951520). Strain SC5314. Condition: M199 at 37oC. Genes negatively regulated (39):
ACO1, ADE4, ALD5, ALS2, ALS4, ARD, ASN1, C2_02410W_A, C5_02110W_A, C6_02370C_A, C6_02380W_A, C7_00410C_A, C7_02100W_A, CAR2, CCP1, CHS7, CR_04870C_A, CSP37, HIP1, HOM6, IDH1, ILV5, LYS22, MAM33, MCR1,
MIR1, MUP1, RPL10A, RPL12, RPL23A, RPP0, RPP1A, SHM2, SOD2, TFS1, TOM40, TUF1, URA4, YOR1

Microarray analysis - wt vs TF mutant (indirect evidence; PMID 17951520). Strain SC5314. Condition: M199 at 37oC. Genes positively regulated (32):
ADH2, ALS3, C1_03750W_A, C1_05950C_A, C4_03720C_A, C5_04300C_A, MSC3, C7_02600C_A, C7_02610C_A, CDC19, STU2, ECE1, ERG1, ERG11, ERG251, GPM1, GPM2, HGT6, HGT7, HGT8, HWP1, IFE2, PDC11, PDC12, PFK1,
PGA45, PHO15, RBT1, SEC65, SUR2, TDH3, UCF1

Microarray analysis - wt vs TF mutant (indirect evidence; PMID 19395663). Strain SC5314. Condition: YPD + 25 ?g/ml benomyl at 30oC. Genes positively regulated (100):
AAF1, ARG5,6, ARR3, C1_02890C_A, C1_08680C_A, C1_10360C_A, C1_11010C_A, C1_11580W_A, C1_11690W_A, C1_12060C_A, C1_14250C_A, C2_00290W_A, C2_01530C_A, C2_01870C_A, C2_03460C_A, C2_05060C_A, ZTA1, C2_07250C_A, C2_07280W_A, C2_07440C_A, C2_08420W_A, C2_08830W_A, C2_09610W_A, C2_10740C_A, C3_02930W_A,
C3_03110W_A, C3_03190C_A, C3_03460C_A, C3_04630W_A, C4_02520C_A, C4_04270W_A, C4_06710W_A, C4_06790W_A, C4_06910W_A, DNF2, C5_02730C_A, RUT1, C6_01870C_A, C6_02020C_A, C6_02030C_A, C6_02230W_A, C6_02410W_A, C6_02480W_A, C6_03540W_A, C7_00770W_A, C7_01150W_A, C7_01430C_A, C7_01690W_A, C7_01700W_A, C7_02450W_A,
C7_03350C_A, CAP1, CCS1, CHS3, CR_03000C_A, CR_03710C_A, CYS3, EBP1, ENA2, FOL1, GAP6, GCS1, GLR1, GLX3, GST1, GST3, HAM1, HBR2, HGT1, HYR1, IFR1, IFR2, ISA2, ISU1, LCB4,
LEU42, LPD1, LYS22, MAS1, MCM6, MDR1, MET16, NBP35, OPT8, OYE22, OYE23, OYE32, PHO13, PRN1, PRN3, PSD2, RIB1, ROA1, SFC1, SPL1, TRR1, TTR1, YIM1, ZCF20, ZCF29

Microarray analysis - wt vs TF mutant (indirect evidence; PMID 19395663). Strain SC5314. Condition: YPD 30.C. Genes positively regulated (44):
ARO9, ARR3, C1_10350C_A, C1_11530C_A, C1_11580W_A, C1_12060C_A, C2_05060C_A, ZTA1, C2_07280W_A, C3_03460C_A, C4_06710W_A, C4_06790W_A, RUT1, C6_02480W_A, C7_00770W_A, C7_01150W_A, C7_02450W_A, C7_03350C_A, CCS1, CIP1, CR_00090C_A, STU2, GCS1, GCY1, GLR1,
GLX3, GRE2, GST1, GST2, HAL22, HGT2, IFR1, IFR2, LCB4, MDR1, MET1, MRF1, NAR1, NBP35, OPT8, OYE32, RIB1, YIM1, ZCF29

Systematic name: C3_02220W_A
Product: DNA-binding transcription factor
